MNXR153966: S-(3-Methylbutanoyl)-dihydrolipoamide

Reaction: S 3 Methylbutanoyl dihydrolipoamide (MNXM1091855) + CoA (MNXM727276) = (R)-dihydrolipoamide (MNXM1277) + 3-methylbutanoyl-CoA (MNXM1363975)
Not balanced or not checked.

The same reaction in each source database:
- BiGG 3MBTm (S-(3-Methylbutanoyl)-dihydrolipoamide): Dihydrolipoamide C8H17NOS2 + Isovaleryl-CoA = Coenzyme A + S  3 Methylbutanoyl  dihydrolipoamide C13H25NO2S2
